mRNA 5'-phosphatase
Rhea reaction RHEA:67004

Enzyme classification: EC 3.6.1.74, mRNA 5'-phosphatase
Equation: a 5'-end triphospho-ribonucleoside in mRNA + H2O = a 5'-end diphospho-ribonucleoside in mRNA + phosphate + H(+)
Left side:
- a 5'-end triphospho-ribonucleoside in mRNA: GENERIC:17164; reactive part 5'-end triphospho-ribonucleoside residue (CHEBI:167618)
- H2O [water]: CHEBI:15377; formula H2O, charge 0; SMILES O
Right side:
- a 5'-end diphospho-ribonucleoside in mRNA: GENERIC:17165; reactive part a 5'-diphospho-ribonucleoside residue (CHEBI:167616)
- phosphate [hydrogenphosphate]: CHEBI:43474; formula HO4P, charge -2; SMILES O=P([O-])([O-])O
- H(+) [hydron]: CHEBI:15378; formula H, charge 1; SMILES [H+]
Reaction SMILES (left to right): *O[C@H]1[C@@H](O)[C@H](*)O[C@@H]1COP(=O)([O-])OP(=O)([O-])OP(=O)([O-])[O-].[H]O[H]>>*O[C@H]1[C@@H](O)[C@H](*)O[C@@H]1COP(=O)([O-])OP(=O)([O-])[O-].O=P([O-])([O-])O.[H+]
Status: approved, chemically balanced.
Gene Ontology function: GO:0140818 mRNA 5'-triphosphate monophosphatase activity
Cross-references: MetaCyc RXN-21860
General form of 1 reaction(s):
- a 5'-end triphospho-(purine-ribonucleoside) in mRNA + H2O = a 5'-end diphospho-(purine-ribonucleoside) in mRNA + phosphate + H(+) (RHEA:11008)

Enzymes curated in Swiss-Prot (71 proteins, 70 organisms):
- Caenorhabditis elegans: cel-1, mRNA-capping enzyme (Q17607; physiological direction left-to-right; experimental; PMID:9200605)
- Chikungunya virus (strain S27-African prototype) (CHIKV): Polyprotein P1234 (Q8JUX6; physiological direction left-to-right; experimental; PMID:21811589)
- Homo sapiens (Human): RNGTT, mRNA-capping enzyme (O60942; physiological direction left-to-right; experimental; PMID:9473487)
- Mus musculus (Mouse): Rngtt, mRNA-capping enzyme (O55236; physiological direction left-to-right; experimental; PMID:21683636)
- Paramecium bursaria Chlorella virus 1 (PBCV-1): A449R, 5'RNA triphosphatase A449R (Q98500; physiological direction left-to-right; experimental; PMID:11160672)
- Saccharomyces cerevisiae (strain ATCC 204508 / S288c) (Baker's yeast): CET1, mRNA-capping enzyme subunit beta (O13297; physiological direction left-to-right; experimental; PMID:6094533); CTL1, Polynucleotide 5'-triphosphatase CTL1 (Q03220; physiological direction left-to-right; experimental; PMID:10219091)
- Semliki forest virus (SFV): Polyprotein P1234 (P08411; physiological direction left-to-right; experimental; PMID:10748213)
- Toxoplasma gondii (strain ATCC 50611 / Me49): TGME49_224650, mRNA-capping enzyme triphosphatase (S8F0G9; physiological direction left-to-right; experimental; PMID:40595475)
- Vaccinia virus (strain Western Reserve) (VACV) (Vaccinia virus (strain WR)): OPG113, mRNA-capping enzyme catalytic subunit (P04298; physiological direction left-to-right; experimental; PMID:12726733, PMID:8709242)
- Acanthamoeba polyphaga mimivirus (APMV): MIMI_R382, Probable mRNA-capping enzyme (Q5UQX1; physiological direction left-to-right; by similarity)
- African swine fever virus (isolate Pig/Kenya/KEN-50/1950) (ASFV): Ken-113, mRNA-capping enzyme (P0C995; physiological direction left-to-right; by similarity)
- African swine fever virus (isolate Tick/Malawi/Lil 20-1/1983) (ASFV): Mal-109, mRNA-capping enzyme (Q65216; physiological direction left-to-right; by similarity)
- African swine fever virus (isolate Tick/South Africa/Pretoriuskop Pr4/1996) (ASFV): Pret-113, mRNA-capping enzyme (P0C993; physiological direction left-to-right; by similarity)
- African swine fever virus (isolate Warthog/Namibia/Wart80/1980) (ASFV): War-111, mRNA-capping enzyme (P0C994; physiological direction left-to-right; by similarity)
- African swine fever virus (strain Badajoz 1971 Vero-adapted) (Ba71V) (ASFV): Ba71V-101, mRNA-capping enzyme (P32094; physiological direction left-to-right; by similarity)
- Alphavirus salmon subtype 1 (SAV1) (Salmon pancreas disease virus subtype 1): Polyprotein P1234 (Q8JJX1; physiological direction left-to-right; by similarity)
- Alphavirus salmon subtype 2 (SAV2) (Sleeping disease virus): Polyprotein P1234 (Q8QL53; physiological direction left-to-right; by similarity)
- Aura virus (AURAV): Polyprotein P1234 (Q86924; physiological direction left-to-right; by similarity)
- Autographa californica nuclear polyhedrosis virus (AcMNPV): LEF-4, mRNA capping enzyme LEF-4 (P41477; curator inference)
- Barmah forest virus (BFV): Polyprotein P1234 (P87515; physiological direction left-to-right; by similarity)
- Bebaru virus (BEBV): Polyprotein P1234 (H6STZ4; physiological direction left-to-right; by similarity)
- Buggy Creek virus (BUGCV): Polyprotein P1234 (H6STZ6; physiological direction left-to-right; by similarity)
- Camelpox virus (strain CMS): CMP103R, mRNA-capping enzyme catalytic subunit (Q775U0; physiological direction left-to-right; by similarity)
- Camelpox virus (strain M-96): CMLV104, mRNA-capping enzyme catalytic subunit (Q8V2R8; physiological direction left-to-right; by similarity)
- Candida albicans (strain SC5314 / ATCC MYA-2876) (Yeast): CET1, mRNA-capping enzyme subunit beta (O93803; physiological direction left-to-right; by similarity)
- Candida glabrata (strain ATCC 2001 / BCRC 20586 / JCM 3761 / NBRC 0622 / NRRL Y-65 / CBS 138) (Yeast) (Nakaseomyces glabratus): CET1, mRNA-capping enzyme subunit beta (Q6FUZ2; physiological direction left-to-right; by similarity)
- Chikungunya virus (strain 37997) (CHIKV): Polyprotein P1234 (Q5XXP4; physiological direction left-to-right; by similarity)
- Cowpox virus (strain Brighton Red) (CPV): CPXV118, mRNA-capping enzyme catalytic subunit (Q8QMV9; physiological direction left-to-right; by similarity)
- Cowpox virus (strain GRI-90 / Grishak) (CPV): E1R, mRNA-capping enzyme catalytic subunit (Q80DX6; physiological direction left-to-right; by similarity)
- Cryptococcus deneoformans (strain JEC21 / ATCC MYA-565) (Cryptococcus neoformans var. neoformans serotype D): CET1, mRNA-capping enzyme subunit beta (Q5KEQ1; physiological direction left-to-right; by similarity)
- Danio rerio (Zebrafish) (Brachydanio rerio): rngtt, mRNA-capping enzyme (Q6NY98; physiological direction left-to-right; by similarity)
- Debaryomyces hansenii (strain ATCC 36239 / CBS 767 / BCRC 21394 / JCM 1990 / NBRC 0083 / IGC 2968) (Yeast) (Torulaspora hansenii): CET1, mRNA-capping enzyme subunit beta (Q6BND2; physiological direction left-to-right; by similarity)
- Eastern equine encephalitis virus (EEEV) (Eastern equine encephalomyelitis virus): Polyprotein P1234 (Q66580; physiological direction left-to-right; by similarity)
- Eastern equine encephalitis virus (strain Florida 91-469) (EEEV) (Eastern equine encephalomyelitis virus): Polyprotein P1234 (Q4QXJ8; physiological direction left-to-right; by similarity)
- Eastern equine encephalitis virus (strain PE-0.0155) (EEEV) (Eastern equine encephalomyelitis virus): Polyprotein P1234 (Q306W6; physiological direction left-to-right; by similarity)
- Eastern equine encephalitis virus (strain PE-3.0815) (EEEV) (Eastern equine encephalomyelitis virus): Polyprotein P1234 (Q306W8; physiological direction left-to-right; by similarity)
- Eilat virus (EILV): Polyprotein P1234 (J9U6E6; physiological direction left-to-right; by similarity)
- Eremothecium gossypii (strain ATCC 10895 / CBS 109.51 / FGSC 9923 / NRRL Y-1056) (Yeast) (Ashbya gossypii): CET1, mRNA-capping enzyme subunit beta (Q755F7; physiological direction left-to-right; by similarity)
- Fowlpox virus (strain NVSL) (FPV): FPV146, mRNA-capping enzyme catalytic subunit (Q9J584; physiological direction left-to-right; by similarity)
- Getah virus (GETV): Polyprotein P1234 (Q5Y389; physiological direction left-to-right; by similarity)
- Kluyveromyces lactis (strain ATCC 8585 / CBS 2359 / DSM 70799 / NBRC 1267 / NRRL Y-1140 / WM37) (Yeast) (Candida sphaerica): CET1, mRNA-capping enzyme subunit beta (Q6CT22; physiological direction left-to-right; by similarity)
- Mayaro virus (strain Brazil) (MAYV): Polyprotein P1234 (Q8QZ73; physiological direction left-to-right; by similarity)
- Monkeypox virus (MPXV): OPG113, mRNA-capping enzyme catalytic subunit (A0A7H0DN85; by similarity)
- Ndumu virus (NDUV): Polyprotein P1234 (H6SU00; physiological direction left-to-right; by similarity)
- O'nyong-nyong virus (strain Gulu) (ONNV): Polyprotein P1234 (P13886; physiological direction left-to-right; by similarity)
- O'nyong-nyong virus (strain Igbo Ora) (ONNV) (Igbo Ora virus): Polyprotein P1234 (O90370; physiological direction left-to-right; by similarity)
- O'nyong-nyong virus (strain SG650) (ONNV): Polyprotein P1234 (O90368; physiological direction left-to-right; by similarity)
- Orgyia pseudotsugata multicapsid polyhedrosis virus (OpMNPV): LEF-4, mRNA capping enzyme LEF-4 (O10340; by similarity)
- Rabbit fibroma virus (strain Kasza) (RFV) (Shope fibroma virus (strain Kasza)): D3R, mRNA-capping enzyme catalytic subunit (P25950; physiological direction left-to-right; by similarity)
- Ross river virus (strain NB5092) (RRV): Polyprotein P1234 (P13887; physiological direction left-to-right; by similarity)
- Ross river virus (strain T48) (RRV): Polyprotein nsP1234 (P13888; physiological direction left-to-right; by similarity)
- Sagiyama virus (SAGV): Polyprotein P1234 (Q9JGL0; physiological direction left-to-right; by similarity)
- Schizosaccharomyces pombe (strain 972 / ATCC 24843) (Fission yeast): pct1, mRNA-capping enzyme subunit beta (Q9P6Q6; physiological direction left-to-right; by similarity)
- Sindbis virus (SINV): Polyprotein P1234 (P03317; physiological direction left-to-right; by similarity)
- Sindbis virus subtype Ockelbo (strain Edsbyn 82-5) (OCKV) (Ockelbo virus): Polyprotein P1234 (P27283; physiological direction left-to-right; by similarity)
- Southern elephant seal virus (SESV): Polyprotein P1234 (H6SU02; physiological direction left-to-right; by similarity)
- Trypanosoma brucei brucei (strain 927/4 GUTat10.1): CET1, mRNA-capping enzyme triphosphatase (Q582T2; physiological direction left-to-right; curator inference; PMID:11553645, PMID:14525979, PMID:19275531, PMID:26908574)
- Vaccinia virus (strain Ankara) (VACV): OPG113, mRNA-capping enzyme catalytic subunit (O57209; physiological direction left-to-right; by similarity)
- Vaccinia virus (strain Copenhagen) (VACV): OPG113, mRNA-capping enzyme catalytic subunit (P20979; physiological direction left-to-right; by similarity)
- Vaccinia virus (strain Tian Tan) (VACV): OPG113, mRNA-capping enzyme catalytic subunit (Q9JFA8; physiological direction left-to-right; by similarity)
- Variola virus: D1R, mRNA-capping enzyme catalytic subunit (P0DSX6; physiological direction left-to-right; by similarity)
- Variola virus (isolate Human/India/Ind3/1967) (VARV) (Smallpox virus): D1R, mRNA-capping enzyme catalytic subunit (P0DSX5; physiological direction left-to-right; by similarity)
- Venezuelan equine encephalitis virus (VEEV): Polyprotein P1234 (Q8V294; physiological direction left-to-right; by similarity)
- Venezuelan equine encephalitis virus (strain 3880) (VEEV): Polyprotein P1234 (P36327; physiological direction left-to-right; by similarity)
- Venezuelan equine encephalitis virus (strain Mena II) (VEEV): Polyprotein P1234 (Q9WJC7; physiological direction left-to-right; by similarity)
- Venezuelan equine encephalitis virus (strain P676) (VEEV): Polyprotein P1234 (P36328; physiological direction left-to-right; by similarity)
- Venezuelan equine encephalitis virus (strain Trinidad donkey) (VEEV): Polyprotein P1234 (P27282; physiological direction left-to-right; by similarity)
- Western equine encephalitis virus (WEEV): Polyprotein P1234 (P13896; physiological direction left-to-right; by similarity)
- Whataroa virus (WHATV): Polyprotein P1234 (H6SU08; physiological direction left-to-right; by similarity)
- Yarrowia lipolytica (strain CLIB 122 / E 150) (Yeast) (Candida lipolytica): CET1, mRNA-capping enzyme subunit beta (Q6C2H4; physiological direction left-to-right; by similarity)

Literature: PMID:9200605, PMID:9473487, PMID:6094533, PMID:21683636, PMID:27317694, PMID:8662636, PMID:10589681, PMID:11350947, PMID:10748213, PMID:11844801
